Pathway figure: The potential pathways and mechanisms of genes associated with skin cancer-related phenotypes
Paper: Genetic determinants of skin ageing: a systematic review and meta-analysis of genome-wide association studies and candidate genes. Chloe Wong, et al. J Physiol Anthropol. 2025;44(NA). PMC11806588, F4
Candidate Homo sapiens genes, from OCR of the figure and alias matching: LPP, TERT, CLPTM1L, BNC2

Caption: Summary of the potential pathways and mechanisms of genes associated with skin cancer-related phenotypes. (i) BNC2 induces G0/G1 phase arrest, preventing uncontrolled cell division and thereby reducing skin cancer risk; (ii) CLPTM1L is in high linkage disequilibrium with TERT, a gene essential for telomere synthesis and linked to increased skin cancer susceptibility; (iii) LPP promotes angiogenesis and tumourigenesis through activation of the Ras signalling pathway
